A compound

Properties
* Formula: C11H15O8P
* Exact mass: 306.0505
* Mol weight: 306.21

Reactions
* Nicotinate D-ribonucleotide + Phenol <=> Nicotinate + this compound + H+ (R10608, EC 2.4.2.55)

The compound described above: Phenyl 5-phospho-alpha-D-ribofuranoside
KEGG compound C20726

Cross-references
* PubChem: 254741195
